Olfr118 (MGI:MGI:2177501)
GO-CAM causal activity model. Organism: Mus musculus.

Annotated activities:
- Or10al2 acts causally upstream of or within sensory perception of smell [sequence alignment: PMID 14611657]
- Or10al2 acts causally upstream of or within G protein-coupled receptor signaling pathway [sequence alignment: PMID 14611657]
- Or10al2 has olfactory receptor activity [sequence alignment: PMID 14611657]
Other statements:
- Or10al2 (located in membrane) [sequence alignment: PMID 14611657]